EPHA2 (EPH receptor A2)
Homo sapiens, PhosphoSitePlus kinase-substrate dataset

Notation: residue and position, then seven residues on each side, with modifiable residues in lower case

Substrates (4):
- CLDN4 (claudin 4): Y208 RsAAAsNyV______ (in vivo)
- EPHA2 (EPH receptor A2): Y921 ESIKMQQytEHFMAA in SAM_1 (in vivo); Y575 RQsPEDVyFsksEQL in EphA2_TM (in vivo); Y694 PMMIItEyMENGALD in PK_Tyr_Ser-Thr (in vivo); Y628 AGEFGEVykGMLKTS in PK_Tyr_Ser-Thr (in vivo); Y772 EDDPEAtyttsGGkI in PK_Tyr_Ser-Thr (in vivo and in vitro); Y960 GHQKRIAysLLGLKD in SAM_1 (in vivo); Y588 QLkPLktyVDPHtyE in EphA2_TM (in vivo and in vitro); Y594 tyVDPHtyEDPNQAV in EphA2_TM (in vivo and in vitro); Y735 kYLANMNyVHRDLAA in PK_Tyr_Ser-Thr (in vivo and in vitro)
- GLO1 (glyoxalase I): Y136 GIAVPDVysACkRFE in Glyoxalase (in vivo)
- YES1 (YES proto-oncogene 1, Src family tyrosine kinase): Y426 RLIEDNEytARQGAk in PK_Tyr_Ser-Thr (in vivo and in vitro)
